Text mining of the figure suggests these Homo sapiens genes: OCA2, CDC25B, CDC25C, KRAS, NRAS, CDC25A, HRAS, GPHA2, IPPK, GAL, CLC

Caption: Sugar sensing and signaling in C. albicans. The sugar-sensing network in C. albicans. The faded arrows and proteins represent the situation when sugars are absent. All proteins are represented as circles. Activation is represented with green arrows, while red arrows indicate inhibition. The dashed lines represent the hypothesis. When the CaHgt4 receptor senses glucose, galactose, maltose, or fructose, CaYck2 phosphorylates CaStd1. This is subsequently ubiquitinated by CaGrr1 and broken down by the proteasome. In the absence of a carbon source, CaStd1 functions together with CaRgt1 to repress transcription of the CaHGT genes. The CaHgt transporters allow sugars to enter the cells. When glucose enters the cells, it is converted to pyruvate during glycolysis. In the presence of extracellular glucose, an active CaCdc25 allows the exchange of GDP to GTP on the CaRas proteins. CaRas is now activated and stimulates CaCyr1. Next to activation by CaRas, CaCyr1 needs the stimulus coming from CaGpr1 to be fully activated. CaGpr1 is activated by sensing extracellular molecules, presumably methionine or lactate, which allows the exchange of GDP to GTP on the CaGpa2 proteins. CaGpa2-GTP activates CaCyr1. ATP is converted into cAMP after complete activation of CaCyr1 by CaRas and by CaGpa2. cAMP binds to the regulatory subunits of PKA (CaBcy1) thereby causing them to release the catalytic subunits (CaTpk) causing PKA activation. When N-acetylglucosamine enters the cells via CaNgt1, it can be metabolized to fructose-6-phosphate by CaHxk1, CaDac1, and CaNag1. The hypothesis is that fructose-6-phosphate can be converted into galactose by the action of the CaGal enzymes. The galactose metabolism in C. albicans remains a mystery, but the expression of the CaGAL genes is found to be regulated by CaCph1 and CaRgt1. CaSnf1 can be phosphorylated by CaSak1 but no more in this pathway has been revealed.
Paper: Sugar Sensing and Signaling in Candida albicans and Candida glabrata. Mieke Van Ende, et al. Front Microbiol. 2019;10:99. PMC6363656, F3
Pathway figure: Sugar sensing and signaling in C
